Coenzyme F420 biosynthesis in Methanococcus vannielii (strain ATCC 35089 / DSM 1224 / JCM 13029 / OCM 148 / SB)

Class: Cofactor biosynthesis

Member: Lactaldehyde dehydrogenase, gene Mevan_0796, UniProt A6UQD0, EC 1.2.1.22
  (S)-lactaldehyde + NAD(+) + H2O = (S)-lactate + NADH + 2 H(+) [RHEA:14277]
  Function: Involved in F420 biosynthesis through the oxidation of lactaldehyde to lactate.
Member: 2-amino-5-formylamino-6-ribosylaminopyrimidin-4(3H)-one 5'-monophosphate deformylase, gene arfB (Mevan_1007), UniProt A6UQY8, EC 3.5.1.102
  2-amino-5-formylamino-6-(5-phospho-D-ribosylamino)pyrimidin-4(3H)-one + H2O = 2,5-diamino-6-(1-D-ribosylamino)pyrimidin-4(3H)-one 5'-phosphate + formate + H(+) [RHEA:27282]
  Cofactors: Fe(2+), Zn(2+)
  Function: Catalyzes the hydrolysis of the formamide of 2-amino-5-formylamino-6-ribosylamino-4(3H)-pyrimidinone 5'-monophosphate (FAPy) to form 2,5-diamino-6-ribosylamino-4(3H)-pyrimidinone 5'-phosphate (APy).
  Evidence for the pathway: by sequence model
Member: 2-phospho-L-lactate guanylyltransferase, gene cofC (Mevan_1122), UniProt A6URA0, EC 2.7.7.68
  (2S)-2-phospholactate + GTP + H(+) = (2S)-lactyl-2-diphospho-5'-guanosine + diphosphate [RHEA:63424]
  Evidence for the pathway: by sequence model
Member: 2-phospho-L-lactate transferase, gene cofD (Mevan_1392), UniProt A6US17, EC 2.7.8.28
  (2S)-lactyl-2-diphospho-5'-guanosine + 7,8-didemethyl-8-hydroxy-5-deazariboflavin = oxidized coenzyme F420-0 + GMP + H(+) [RHEA:63444]
  Cofactors: Mg(2+)
  Evidence for the pathway: by sequence model
Member: L-fuculose phosphate aldolase, gene fucA (Mevan_0503), UniProt A6UPI8, EC 4.1.2.17
  L-fuculose 1-phosphate = (S)-lactaldehyde + dihydroxyacetone phosphate [RHEA:12933]
  Cofactors: Zn(2+)
  Evidence for the pathway: by similarity
